Reaction: dodecanoyl-CoA + NADH + acetyl-CoA + FADH2 + 3 H(+) = tetradecanoyl-CoA + FAD + CoA + NAD(+) + H2O
Mass and charge balanced.

The same reaction in each source database:
- BiGG: Acetyl-CoA + Flavin adenine dinucleotide reduced + H+ + Nicotinamide adenine dinucleotide - reduced + Dodecanoyl-CoA (n-C12:0CoA) = Coenzyme A + Flavin adenine dinucleotide oxidized + H2O H2O + Nicotinamide adenine dinucleotide + Tetradecanoyl-CoA (n-C14:0CoA)
- VMH: Water + Nicotinamide adenine dinucleotide + Coenzyme A + Flavin adenine dinucleotide oxidized + Tetradecanoyl-CoA (n-C14:0CoA) => h + Nicotinamide adenine dinucleotide - reduced + Acetyl-CoA + Flavin adenine dinucleotide reduced + Dodecanoyl-CoA (n-C12:0CoA)

Names: Beta oxidation of long chain fatty acid

Source identifiers: BiGG FAOXC140120m, VMH FAOXC14C12m
MetaNetX MNXR99282
